Possible Homo sapiens genes, matched automatically to the figure's text: SFRP1, SFRP5, SFRP2, CTHRC1, WNT5A, CELSR1, VANGL1, VANGL2, PTK7, DVL3, DVL2, DVL1, ANKRD6, RHOA, SMURF2, SMURF1

Caption: Diagrammatic representation of non-canonical Wnt signalling in a mammalian cell. Black arrows indicate the signalling pathway necessary for establishment of planar cell polarity (PCP). Known biochemical interactions are indicated by blue arrows and genetic interactions are shown by red arrows. Ankdr6 is the mammalian homologue of Diego which in Drosophila interacts with Fz, Vang and Pk, but has not been studied in vertebrates.
Paper: Genetics of human neural tube defects. Nicholas D.E. Greene, et al. Hum Mol Genet. 2009 Oct 15;18(R2):R113-R129. PMC2758708, Figure 2
Pathway figure: Diagrammatic representation of non-canonical Wnt signalling in a mammalian cell
